Sporulation/ other

Organism: Bacillus subtilis 168
Source: SubtiWiki functional category

Genes and their functions:
- disA (BSU_00880): control of sporulation initiation, synthesis of c-di-AMP
   product: DNA integrity scanning protein, has diadenylate cyclase activity
   EC: 2.7.7.85
   reaction: synthesis of c-di-AMP from two molecules of ATP [PMID 23192352, 21566650]; 2 ATP => c-di-AMP + 2 diphosphate [PMID 23192352, 21566650]; binds to abasic DNA lesions [PMID 37250769]; binds recA to inhibit its activity [PMID 30916351]; limits recG activities at stalled or reversed replication forks [PMID 34073022]; limits ruvA-ruvB-mediated fork remodeling and recU-mediated HJ cleavage to provide time for damage removal and replication restart in order to preserve genome integrity [PMID 34768753]
   cofactors: Mn2+ [PMID 26014055]
   effectors: radA is an inhibitor of disA activity [PMID 23760274]; the presence of potassium results in enhanced activity [PMID 28420751]
   localization: see a video showing the movement of DisA in the cell (in real time) [PMID 16713562]; forms discrete globular foci in germinating spres that colocalize with the nucleoid [PMID 24244006]; forms rapidly moving focus that pauses at recA-mediated recombination intermediates upon induction of DNA damage during spore development [PMID 30916351]
- floT (BSU_31010): control of membrane fluidity
   product: membrane-associated scaffold protein
   reaction: sigW-dependent expression of fabF and the yuaF-floT-yuaI operon result in reduced membrane fluidity [PMID 21542858, 22178969]; recruits yuaF to focal assemblies  [PMID 22753055]; controls protease activity of ftsH [PMID 24222488]
   localization: membrane associated [PMID 18763711]; co-localizes with floA and kinC in discrete foci membrane [PMID 20713508]; forms discrete focal structures in the cytoplasma membrane [PMID 22753055]; 6 foci floT of are detected in strain 3610 [PMID 25909364]
- jag (BSU_41030): unknown
   product: yidC1-associated protein
- parA (BSU_40970): forespore chromosome partitioning / negative regulation of Sporulation initiation
   product: negative regulator of Sporulation initiation
   reaction: regulates DNA replication initiation by either inhibiting or activating the DNA replication initiator protein dnaA [PMID 21235642]; regulation of Spo0A expression [PMID 10852876]; has ATPase activity [PMID 36301085]
   effectors: parB inhibits parA dimerization and concomitant DNA-binding activity by stimulating parA ATPase activity [PMID 21235642]; Interactions; exists as ATP-bound dimer an ADP-bound monomer [PMID 36301085]
   localization: polar/ septal at the cell membrane [PMID 20566861]; polar localization depends on the proton motive force [PMID 20566861]
- parB (BSU_40960): chromosome positioning before asymmetric septation
   product: smc-loading protein
   reaction: CTP + H2O —> CDP - H+ + phosphate [PMID 37850647]; forms DNA bridging interactions around parS to condense DNA and earmark the bacterial chromosome for segregation [PMID 29244022]; inhibits parA dimerization and concomitant DNA-binding activity by stimulating parA ATPase activity [PMID 21235642]; recruits the condensin complex to the DNA origin region [PMID 24440393]; the dimer binds specifcally to the centromere-like parS sequence [PMID 25572315]; prevents Z ring assembly over the bacterial nucleoid and helps fine tune the assembly of the Z ring at midcell during the cell cycle [PMID 31152469]
   effectors: binding of CTP stimulates the specific interaction with the parS DNA [PMID 34250901]; hydrolysis of CTP is essential for DNA condensation [PMID 37850647]; CTP promotes the formation of condensates by a low amount of parB at parS sites [PMID 38908027]
   localization: chromosome centromer [PMID 23475963]
- rodZ (BSU_16910): septum positioning during vegetative growth
   product: morphogenic protein
   reaction: the presence of rodZ-P results in increased mreB filament density and growth rate [PMID 36797487]
   modification: phosphorylation by prkC in response to lipid II abundance [PMID 36797487]
   localization: membrane protein (according to UniProt)
   essential: yes
- spo0M (BSU_08760): sporulation
   effectors: the protein is degraded by the ftsH metalloprotease [PMID 22142536]
   localization: scattered distribution pattern in cells, appearing near the cell poles and the septum region [PMID 28234965]
- spoIIB (BSU_28060): spore morphogenesis
   product: facilitator of septal dissolution
   reaction: required for efficient localization of the spoIID-spoIIM-spoIIP complex to the septal membrane [PMID 36066101]
   localization: cytoplasm (according to Swiss-Prot)
- spoIIGA (BSU_15310): maturation of sigE
   product: Pro-sigE protease
   effectors: spoIIGA protease activity is stimulated by the interaction with spoIIR in the intermembrane space between the forespore and the mother cell [PMID 22111992]
   localization: cell membrane (according to UniProt)
- spoIIIE (BSU_16800): chromosome partition during sporulation
   product: ATP-dependent dsDNA translocase required for chromosome partition
   reaction: transports the forespore chromosome across the sporulation septum [PMID 20516200]; translocates septum-entrapped DNA only when septum closure precedes complete segregation of chromosomes [PMID 19818024]; the two DNA translocases sftA and spoIIIE synergistically affect chromosome dimer resolution presumably by positioning the dif sites in close proximity, before or after completion of cell division, respectively [PMID 21239579]; binds DNA sequences named SRS for SpoIIIE recognition sequence, GAGAAGGG [PMID 18391964]
   localization: free diffusion in the membrane, no enrichment at septa [PMID 29439991]; transmembrane domain mediates dynamic localization to active division sites [PMID 20516200]; complexes are recruited to nascent sites of septation, and are subsequently escorted by the constriction machinery to the center of sporulation and division septa [PMID 23667326]; anchored at the edge of a septal pore, stabilized by newly synthesized peptidoglycan and protein-protein interactions across the septum [PMID 33383000]
- spoIIIL (BSU_24660): activation of sigK
   product: forespore factor for efficient signalling of sigK activation in the mother cell
   localization: forespore [PMID 40609071, 26735940]
- spoIISB (BSU_12820): sporulation
   product: anti-toxin
- spoIIT (BSU_36770): control of sigE processing and activation
   product: co-activator (with spoIIR) for triggering spoIIGA-dependent processing of sigE
   localization: secreted from the forespore to the intermembrane space between the forespore and the mother cell [PMID 26735940]
- spoVG (BSU_00490): cell division, control of sporulation initiation
   product: negative effector of asymetric septation
   modification: phosphorylation on (Ser-66 OR Ser-67 OR Thr-68) [PMID 17218307]
- spoVS (BSU_16980): spore coat assembly, spore core dehydratation
- yidC1 (BSU_41040): membrane insertion of proteins and protein secretion
   product: membrane protein translocase
   reaction: membrane protein translocase, facilitates insertion of spoIIIAE into the membrane [PMID 18485064]
   localization: membrane [PMID 18763711]
- ytaF (BSU_29070): unknown
   product: sporulation protein
   localization: cell membrane (according to UniProt)
- ytrA (BSU_30460): control of cell envelope stress responses
   product: transcriptional repressor (GntR family)
- ywcE (BSU_38130): required for spore morphogenesis and germination
   product: holin
   localization: cell membrane [PMID 16159778]; spore core membran [PMID 16159778]; spore outer membran [PMID 16159778]
- ywrA (BSU_36130): chromate detoxification
   product: chromate exporter
   localization: cell membrane [PMID 22900751]

Parent categories: Lifestyles > Sporulation
